Pathway figure: Local delivery of FTY720 induces neutrophil activation through chemokine signaling in an oronasal fistula model
Paper: Local delivery of FTY720 induces neutrophil activation through chemokine signaling in an oronasal fistula model. AM Amanso, et al. Regen Eng Transl Med. 2021;7(2):160-174. PMC8549964, F2
Automatic matches of the figure's words to Homo sapiens gene names (unchecked): S1PR1, S1PR2, S1PR3, S1PR4, S1PR5, GNAQ, GNA12, PIK3CD, PIK3R5, PLCB2, ROCK1, ROCK2, BCL2, PRKCB

Caption: Activation of sphingolipid signaling by FTY720 during wound healing after palatal injury. Representative graph of the sphingolipid signaling pathway. Pathway analysis of RNA sequencing from palate mucosa treated immediately after injury with or without FTY720 scaffolds revealed that the sphingolipid signaling pathway (KEGG Database-map04071) was activated by the FTY720 local delivery. In the graph, the genes annotated in the orange box indicate that they were upregulated and the genes in the blue box were downregulated by FTY720
